TRPV4: innate immunity interactions
Curated in InnateDB. Organism: Homo sapiens.

- RXRA physically associates with TRPV4 promoter (physical association; TRPV4 DNA). chromatin immunoprecipitation assay, B cell, peripheral blood mononuclear cell, PMID 20926124
- VDR physically associates with TRPV4 promoter (physical association; TRPV4 DNA). chromatin immunoprecipitation assay, B cell, peripheral blood mononuclear cell, PMID 20926124